Target: APPBP2
Organism: Homo sapiens
Identifier: Q92624
Protein name: Amyloid protein-binding protein 2

Regulation collected from pathway and interaction resources:
1. Signalling regulators without a cited paper, each acts on APPBP2: CDK16, CSNK1G2 [PhosphoPoint]
2. AR (Androgen receptor) regulates transcription of APPBP2 [DoRothEA-reviews, DoRothEA confidence A; PMID 17721441]
3. Binding partners, no direction known: AK3 [HuRI, IntAct; PMID 25416956, 32296183]; APP [HINT, HPRD, Lit-BM-17, SPIKE; PMID 9843960, 19570594, 16189514]; APPBP2 [HINT, HPRD; PMID 37844242, 9843960]; ARMCX5 [HuRI, IntAct; PMID 25416956, 32296183]; C1orf50 [HuRI, IntAct; PMID 25416956, 32296183]; CHMP5 [HPRD, SPIKE; PMID 16189514]; CLCN1 [HuRI, IntAct; PMID 25416956, 32296183]; CNTFR [HPRD, SPIKE; PMID 16189514]; COL24A1 [HuRI, IntAct; PMID 25416956, 32296183]; CORO2B [HuRI, IntAct; PMID 25416956, 32296183]; CREB3 [HPRD, SPIKE; PMID 16189514]; EID3 [HPRD, SPIKE; PMID 16189514]; FSTL1 [HuRI, IntAct, SPIKE; PMID 19060904, 25416956, 32296183]; FXYD7 [HuRI, IntAct; PMID 25416956, 32296183]; GCSAM [HuRI, IntAct; PMID 25416956, 32296183]; GSTP1 [HuRI, IntAct; PMID 25416956, 32296183]; HSPA4 [HuRI, IntAct; PMID 25416956, 32296183]; KIF6 [HPRD, IntAct, SPIKE; PMID 16189514, 19060904]; LANCL2 [HuRI, IntAct; PMID 25416956, 32296183]; LUC7L2 [HuRI, IntAct; PMID 25416956, 32296183]; LUZP4 [HuRI, IntAct; PMID 25416956, 32296183]; MFSD3 [HPRD, SPIKE; PMID 16189514, 17145710]; MLLT3 [HPRD, HuRI, IntAct, SPIKE; PMID 16189514, 32296183]; MUL1 [HPRD, HuRI, IntAct, SPIKE; PMID 16189514, 19060904, 32296183, 17145710]; NFYA [HPRD, IntAct, SPIKE; PMID 16189514, 19060904]; PCSK5 [HPRD, SPIKE; PMID 16189514, 16713569]; PEX39 [HuRI, IntAct; PMID 25416956, 32296183]; RRS1 [HPRD, HuRI, IntAct, SPIKE; PMID 16189514, 25416956, 32296183]; SLC22A6 [HPRD, IntAct, SPIKE; PMID 16189514, 19060904]; SYT11 [HPRD, IntAct, SPIKE; PMID 16189514, 19060904]
4. Binding partners, no direction known: TAF11 [HuRI, IntAct; PMID 25416956, 32296183]; TBL3 [HPRD, IntAct, SPIKE; PMID 16189514, 25416956]; WDR24 [HPRD, IntAct, SPIKE; PMID 16189514, 25416956]; WNT5B [HPRD, SPIKE; PMID 16189514]; ZCCHC12 [HPRD, SPIKE; PMID 16189514]

Intercellular roles and location: intracellular